(R)-2-hydroxy-4-methylpentanoate (Homo sapiens): relations recorded in Recon X
The pairs below are inferred automatically from reactions and complexes. Any citations are for those, not for the pair itself.

(R)-2-hydroxy-4-methylpentanoate is produced from 4-methyl-2-oxopentanoate [PMID 6434570, 6688766].
(R)-2-hydroxy-4-methylpentanoate is used to produce 4-methyl-2-oxopentanoate [PMID 6434570, 6688766].